iECSF_1327: Nucleotide Salvage Pathway
Organism: Escherichia coli SE15
140 reactions and 77 genes.

reaction | equation | compartment | EC | gene rule | PMID
23PDE2pp: 2',3'-cyclic-nucleotide phosphodiesterase (UMP) (periplasm) | 2',3'-Cyclic UMP + H2O -> 3 UMP + H+ | periplasm | 3.1.4.16 | ECSF_4107 | -
3NTD2pp: 3'-nucleotidase (UMP) (periplasm) | 3 UMP + H2O -> Phosphate + Uridine | periplasm | 3.1.3.6 | ECSF_4107 | -
23PDE4pp: 2',3'-cyclic-nucleotide phosphodiesterase (CMP) (periplasm) | 2',3'-Cyclic CMP + H2O -> 3 CMP + H+ | periplasm | 3.1.4.16 | ECSF_4107 | -
3NTD4pp: 3'-nucleotidase (CMP) (periplasm) | 3 CMP + H2O -> Cytidine + Phosphate | periplasm | 3.1.3.6 | ECSF_4107 | -
23PDE7pp: 2',3'-cyclic-nucleotide phosphodiesterase (AMP) (periplasm) | 2',3'-Cyclic AMP + H2O -> 3 AMP + H+ | periplasm | 3.1.4.16 | ECSF_4107 | -
3NTD7pp: 3'-nucleotidase (AMP) (periplasm) | 3 AMP + H2O -> Adenosine + Phosphate | periplasm | 3.1.3.6 | ECSF_4107 | -
23PDE9pp: 2',3'-cyclic-nucleotide phosphodiesterase (GMP) (periplasm) | 2',3'-Cyclic GMP + H2O -> Guanosine 3 phosphate + H+ | periplasm | 3.1.4.16 | ECSF_4107 | -
3NTD9pp: 3'-nucleotidase (GMP) (periplasm) | Guanosine 3 phosphate + H2O -> Guanosine + Phosphate | periplasm | 3.1.3.6 | ECSF_4107 | -
AP4AS: Ap4A synthetase | 2 ATP + H+ -> P1,P4-Bis(5'-adenosyl) tetraphosphate + Diphosphate | cytosol | 2.7.7 | ECSF_2685 | -
AP4AH: Ap4A hydrolase | P1,P4-Bis(5'-adenosyl) tetraphosphate + H2O -> 2 ADP + 2 H+ | cytosol | 3.6.1.41 | ECSF_0056 | -
ADK1: Adenylate kinase | AMP + ATP <-> 2 ADP | cytosol | 2.7.4.3 | ECSF_0434 | -
ADK3: Adentylate kinase (GTP) | AMP + GTP <-> ADP + GDP | cytosol | 2.7.4.10, 2.7.4.4 | ECSF_0434 | -
ADNCYC: Adenylate cyclase | ATP -> CAMP + Diphosphate | cytosol | 4.6.1.1 | ECSF_3644 | -
PDE1: 3',5'-cyclic-nucleotide phosphodiesterase | CAMP + H2O -> AMP + H+ | cytosol | 3.1.4.53, 3.1.4.17 | ECSF_1398 | -
ADPRDP: ADPribose diphosphatase | ADPribose + H2O -> AMP + 2 H+ + Alpha-D-Ribose 5-phosphate | cytosol | 3.6.1.13 | ECSF_3218 or ECSF_2876 | -
AP5AH: Ap5A hydrolase | P1,P5-Bis(5'-adenosyl) pentaphosphate + H2O -> ADP + ATP + 2 H+ | cytosol | 3.6.1.61 | ECSF_0056 | -
AMPN: AMP nucleosidase | AMP + H2O -> Adenine + Alpha-D-Ribose 5-phosphate | cytosol | 3.2.2.4 | ECSF_1841 | -
ADD: Adenine deaminase | Adenine + H2O + H+ -> Hypoxanthine + Ammonium | cytosol | 3.5.4.2 | ECSF_3512 | -
HXPRT: Hypoxanthine phosphoribosyltransferase (Hypoxanthine) | Hypoxanthine + 5-Phospho-alpha-D-ribose 1-diphosphate -> IMP + Diphosphate | cytosol | 2.4.2.8 | ECSF_0241 or ECSF_0138 | -
NTD11: 5'-nucleotidase (IMP) | H2O + IMP -> Inosine + Phosphate | cytosol | 3.1.3.5, 3.1.3.99 | ECSF_2540 | -
INSH: Inosine hydrolase | H2O + Inosine -> Hypoxanthine + D-Ribose | cytosol | 3.2.2.8, 3.2.2.2, 3.2.2.1 | ECSF_0031 | -
HXAND: Hypoxanthine dehydrogenase | H2O + Hypoxanthine + Nicotinamide adenine dinucleotide -> H+ + Nicotinamide adenine dinucleotide - reduced + Xanthine | cytosol | 1.17.1.4 | ECSF_2662 and ECSF_2663 and ECSF_2664 | -
PUNP7: Purine-nucleoside phosphorylase (Xanthosine) | Phosphate + Xanthosine <-> Alpha-D-Ribose 1-phosphate + Xanthine | cytosol | 2.4.2.1, 2.4.2.- | ECSF_2270 | -
PUNP1: Purine-nucleoside phosphorylase (Adenosine) | Adenosine + Phosphate <-> Adenine + Alpha-D-Ribose 1-phosphate | cytosol | 2.4.2.1 | ECSF_4317 | -
ADPT: Adenine phosphoribosyltransferase | Adenine + 5-Phospho-alpha-D-ribose 1-diphosphate -> AMP + Diphosphate | cytosol | 2.4.2.8, 2.4.2.7 | ECSF_0429 | -
PUNP2: Purine-nucleoside phosphorylase (Deoxyadenosine) | Deoxyadenosine + Phosphate <-> 2-Deoxy-D-ribose 1-phosphate + Adenine | cytosol | 2.4.2.1 | ECSF_4317 | -
DURIPP: Deoxyuridine phosphorylase | Deoxyuridine + Phosphate <-> 2-Deoxy-D-ribose 1-phosphate + Uracil | cytosol | 2.4.2.3, 2.4.2.1, 2.4.2.4, 2.4.2.2 | ECSF_4315 or ECSF_4317 | -
PUNP4: Purine-nucleoside phosphorylase (Deoxyguanosine) | Deoxyguanosine + Phosphate <-> 2-Deoxy-D-ribose 1-phosphate + Guanine | cytosol | 2.4.2.1, 2.4.2.4 | ECSF_2270 or ECSF_4317 | -
PUNP6: Purine-nucleoside phosphorylase (Deoxyinosine) | Deoxyinosine + Phosphate <-> 2-Deoxy-D-ribose 1-phosphate + Hypoxanthine | cytosol | 2.4.2.1, 2.4.2.4 | ECSF_2270 or ECSF_4317 | -
TMDPP: Thymidine phosphorylase | Phosphate + Thymidine <-> 2-Deoxy-D-ribose 1-phosphate + Thymine | cytosol | 2.4.2.4, 2.4.2.2 | ECSF_4315 | -
PUNP5: Purine-nucleoside phosphorylase (Inosine) | Inosine + Phosphate <-> Hypoxanthine + Alpha-D-Ribose 1-phosphate | cytosol | 2.4.2.15, 2.4.2.1 | ECSF_2270 or ECSF_4317 | -
PUNP3: Purine-nucleoside phosphorylase (Guanosine) | Guanosine + Phosphate <-> Guanine + Alpha-D-Ribose 1-phosphate | cytosol | 2.4.2.15, 2.4.2.1 | ECSF_2270 or ECSF_4317 | -
GUAD: Guanine deaminase | Guanine + H2O + H+ -> Ammonium + Xanthine | cytosol | 3.5.4.3 | ECSF_2679 | -
XAND: Xanthine dehydrogenase | H2O + Nicotinamide adenine dinucleotide + Xanthine -> H+ + Nicotinamide adenine dinucleotide - reduced + Urate | cytosol | 1.17.1.4 | ECSF_2662 and ECSF_2663 and ECSF_2664 | -
XPPT: Xanthine phosphoribosyltransferase | 5-Phospho-alpha-D-ribose 1-diphosphate + Xanthine -> Diphosphate + Xanthosine 5'-phosphate | cytosol | 2.4.2.8, 2.4.2.22 | ECSF_0241 | -
NTD10: 5'-nucleotidase (XMP) | H2O + Xanthosine 5'-phosphate -> Phosphate + Xanthosine | cytosol | 3.1.3.5 | ECSF_2540 | -
XTSNH: Xanthosine hydrolase | H2O + Xanthosine -> D-Ribose + Xanthine | cytosol | 3.2.2.1 | ECSF_0031 | -
GUAPRT: Guanine phosphoribosyltransferase | Guanine + 5-Phospho-alpha-D-ribose 1-diphosphate -> GMP + Diphosphate | cytosol | 2.4.2.8, 2.4.2.7, 2.4.2.22 | ECSF_0241 or ECSF_0138 | -
GK1: Guanylate kinase (GMP:ATP) | ATP + GMP <-> ADP + GDP | cytosol | 2.7.4.8 | ECSF_3484 | -
NTD9: 5'-nucleotidase (GMP) | GMP + H2O -> Guanosine + Phosphate | cytosol | 3.1.3.5 | ECSF_2540 | -
GSNK: Guanosine kinase | ATP + Guanosine -> ADP + GMP + H+ | cytosol | 2.7.1.73 | ECSF_0437 | -
PYNP2r: Pyrimidine-nucleoside phosphorylase (uracil) | Phosphate + Uridine <-> Alpha-D-Ribose 1-phosphate + Uracil | cytosol | 2.4.2.3, 2.4.2.2 | ECSF_3683 | -
DURADx: Dihydrouracil dehydrogenase (NAD) | 5,6-dihydrouracil + Nicotinamide adenine dinucleotide <-> H+ + Nicotinamide adenine dinucleotide - reduced + Uracil | cytosol | 1.3.1.1 | ECSF_2029 and ECSF_2028 | -
PYROX: Pyrimidine oxygenase | H+ + Nicotinamide adenine dinucleotide - reduced + O2 + Uracil -> Nicotinamide adenine dinucleotide + Ureidoacrylate peracid | cytosol | - | ECSF_0918 and ECSF_0913 | -
URACPAH: Peroxyureidoacrylate hydrolase | H2O + Ureidoacrylate peracid -> Carbamate + H+ + Peroxyaminoacrylate | cytosol | 3.5.1.110 | ECSF_0917 | -
CBMD: Carbamate deaminase | Carbamate + 2 H+ -> CO2 + Ammonium | cytosol | 4.2.1.104, 3.5.1.110 | none (spontaneous) | -
POAACR: Peroxyaminoacrylate reductase | Nicotinamide adenine dinucleotide - reduced + Peroxyaminoacrylate -> 3-Aminoacrylate + H2O + Nicotinamide adenine dinucleotide | cytosol | - | ECSF_0916 | -
3AMACHYD: 3-aminoacrylate hydrolase | 3-Aminoacrylate + H2O + H+ -> Malonate semialdehyde + Ammonium | cytosol | 3.5.1.- | ECSF_0915 | -
MSAR: Malonic semialdehyde reductase | H+ + Malonate semialdehyde + Nicotinamide adenine dinucleotide phosphate - reduced -> 3-Hydroxypropanoate + Nicotinamide adenine dinucleotide phosphate | cytosol | 1.1.1.298, 1.1.1.- | ECSF_0914 or ECSF_1434 | -
UPPRT: Uracil phosphoribosyltransferase | 5-Phospho-alpha-D-ribose 1-diphosphate + Uracil -> Diphosphate + UMP | cytosol | 2.4.2.9 | ECSF_2339 | -
NTD2: 5'-nucleotidase (UMP) | H2O + UMP -> Phosphate + Uridine | cytosol | 3.1.3.5 | ECSF_2540 or ECSF_4306 | -
URIK2: Uridine kinase (GTP:Uridine) | GTP + Uridine -> GDP + H+ + UMP | cytosol | 2.7.1.48 | ECSF_1955 | -
UMPK: UMP kinase | ATP + UMP <-> ADP + UDP | cytosol | 2.7.4.4, 2.7.4.22, 2.7.4.14 | ECSF_0831 or ECSF_0186 | -
INSK: Insosine kinase | ATP + Inosine -> ADP + H+ + IMP | cytosol | 2.7.1.73 | ECSF_0437 | -
ATPHs: ATP amine hydrolysis (spontaneous) | ATP + H2O + H+ -> ITP + Ammonium | cytosol | 3.5.4.17, 3.5.4.18 | none (spontaneous) | -
ADK4: Adentylate kinase (ITP) | AMP + ITP <-> ADP + IDP | cytosol | - | ECSF_0434 | -
NTP10: Nucleoside-triphosphatase (ITP) | H2O + ITP -> H+ + IDP + Phosphate | cytosol | 3.6.1.5 | ECSF_4050 or ECSF_4329 | -
NTPP9: Nucleoside triphosphate pyrophosphorylase (itp) | H2O + ITP -> H+ + IMP + Diphosphate | cytosol | 3.6.1.8, 3.6.1.-, 3.6.1.9 | ECSF_2753 | -
CMPN: CMP nucleosidase | CMP + H2O -> Cytosine + Alpha-D-Ribose 5-phosphate | cytosol | 3.2.2.10 | - | -
CSND: Cytosine deaminase | Cytosine + H2O + H+ -> Ammonium + Uracil | cytosol | 3.5.4.1 | ECSF_0312 | -
CYTK1: Cytidylate kinase (CMP) | ATP + CMP <-> ADP + CDP | cytosol | 2.7.4.25, 2.7.4.14 | ECSF_0831 | -
NDPK3: Nucleoside-diphosphate kinase (ATP:CDP) | ATP + CDP <-> ADP + CTP | cytosol | 2.7.4.6 | ECSF_2362 or ECSF_0434 | -
NTP5: Nucleoside-triphosphatase (CTP) | CTP + H2O -> CDP + H+ + Phosphate | cytosol | 3.6.1.5, 3.6.1.15 | ECSF_4050 | -
RNDR3: Ribonucleoside-diphosphate reductase (CDP) | CDP + Reduced thioredoxin -> DCDP + H2O + Oxidized thioredoxin | cytosol | 1.17.4.1 | ((ECSF_2115 and ECSF_2116) and ECSF_3620) or ((ECSF_2115 and ECSF_2116) and ECSF_2421) | -
CYTK2: Cytidylate kinase (dCMP) | ATP + DCMP <-> ADP + DCDP | cytosol | 2.7.4.13, 2.7.4.14, 2.7.4.25 | ECSF_0831 | -
NDPK7: Nucleoside-diphosphate kinase (ATP:dCDP) | ATP + DCDP <-> ADP + DCTP | cytosol | 2.7.4.6 | ECSF_0434 or ECSF_2362 | -
DCTPD: DCTP deaminase | DCTP + H2O + H+ -> DUTP + Ammonium | cytosol | 3.5.4.13 | ECSF_1954 | -
DUTPDP: DUTP diphosphatase | DUTP + H2O -> DUMP + H+ + Diphosphate | cytosol | 3.6.1.-, 3.6.1.23, 3.6.1.9 | ECSF_3476 or ECSF_2131 | -
NTD1: 5'-nucleotidase (dUMP) | DUMP + H2O -> Deoxyuridine + Phosphate | cytosol | 3.1.3.5, 3.1.3.89 | ECSF_2168 or ECSF_2540 or ECSF_4306 | -
DURIK1: Deoxyuridine kinase (ATP:Deoxyuridine) | ATP + Deoxyuridine -> ADP + DUMP + H+ | cytosol | 2.7.1.145, 2.7.1.21 | ECSF_1219 | -
TMDS: Thymidylate synthase | DUMP + 5,10-Methylenetetrahydrofolate -> 7,8-Dihydrofolate + DTMP | cytosol | 2.1.1.45 | ECSF_2642 | -
DTMPK: DTMP kinase | ATP + DTMP <-> ADP + DTDP | cytosol | 2.7.4.13, 2.7.4.12, 2.7.4.9 | ECSF_0997 | -
NDPK4: Nucleoside-diphosphate kinase (ATP:dTDP) | ATP + DTDP <-> ADP + DTTP | cytosol | 2.7.4.6 | ECSF_0434 or ECSF_2362 | -
NTPP7: Nucleoside triphosphate pyrophosphorylase (dttp) | DTTP + H2O -> DTMP + H+ + Diphosphate | cytosol | 3.6.1.19, 3.6.1.9 | ECSF_2574 or ECSF_2131 | -
NTD5: 5'-nucleotidase (dTMP) | DTMP + H2O -> Phosphate + Thymidine | cytosol | 3.1.3.35, 3.1.3.89, 3.1.3.5 | ECSF_2168 or ECSF_2540 or ECSF_4306 | -
TMDK1: Thymidine kinase (ATP:thymidine) | ATP + Thymidine -> ADP + DTMP + H+ | cytosol | 2.7.1.145, 2.7.1.21 | ECSF_1219 | -
URIDK2r: Uridylate kinase (dUMP) | ATP + DUMP <-> ADP + DUDP | cytosol | 2.7.4.13, 2.7.4.4, 2.7.4.9 | ECSF_0186 | -
NDPK6: Nucleoside-diphosphate kinase (ATP:dUDP) | ATP + DUDP <-> ADP + DUTP | cytosol | 2.7.4.6 | ECSF_2362 or ECSF_0434 | -
NTPP3: Nucleoside triphosphate pyrophosphorylase (dctp) | DCTP + H2O -> DCMP + H+ + Diphosphate | cytosol | 3.6.1.9, 3.6.1.12, 3.6.1.65 | ECSF_2574 or ECSF_2131 or ECSF_1620 | -
NTD3: 5'-nucleotidase (dCMP) | DCMP + H2O -> Deoxycytidine + Phosphate | cytosol | 3.1.3.5, 3.1.3.89 | ECSF_2540 or ECSF_2168 | -
DCYTD: Deoxycytidine deaminase | Deoxycytidine + H2O + H+ -> Deoxyuridine + Ammonium | cytosol | 3.5.4.5 | ECSF_2025 | -
RNDR3b: Ribonucleoside-diphosphate reductase (CDP) (glutaredoxin) | CDP + Glutaredoxin (reduced) -> DCDP + Glutaredoxin (oxidized) + H2O | cytosol | - | (ECSF_0774 and (ECSF_2472 and ECSF_2473)) or (ECSF_3446 and (ECSF_2472 and ECSF_2473)) or (ECSF_1516 and (ECSF_2472 and ECSF_2473)) or (ECSF_0963 and (ECSF_2472 and ECSF_2473)) | -
NTPP4: Nucleoside triphosphate pyrophosphorylase (ctp) | CTP + H2O -> CMP + H+ + Diphosphate | cytosol | 3.6.1.8, 3.6.1.9, 3.6.1.65 | ECSF_1620 or ECSF_2574 | -
RNTR3c2: Ribonucleoside-triphosphate reductase (CTP) (flavodoxin) | CTP + 2 Flavodoxin reduced + 2 H+ -> DCTP + 2 Flavodoxin semi oxidized + H2O | cytosol | - | (ECSF_0622 and ECSF_3784 and ECSF_4127 and ECSF_4126) or (ECSF_2690 and ECSF_3784 and ECSF_4127 and ECSF_4126) or (ECSF_0622 and ECSF_4127) or (ECSF_2690 and ECSF_4127) | -
GP4GH: Gp4G hydrolase | P1,P4-Bis(5'-guanosyl) tetraphosphate + H2O -> 2 GDP + 2 H+ | cytosol | - | ECSF_0056 | -
GTPHs: GTP amine hydrolysis (spontaneous) | GTP + H2O + H+ -> Ammonium + XTP | cytosol | - | none (spontaneous) | -
NTP12: Nucleoside-triphosphatase (XTP) | H2O + XTP -> H+ + Phosphate + XDP | cytosol | 3.6.1 | ECSF_4329 | -
NTPP11: Nucleoside triphosphate pyrophosphorylase (xtp) | H2O + XTP -> H+ + Diphosphate + Xanthosine 5'-phosphate | cytosol | 3.6.1.66, 3.6.1.- | ECSF_2753 | -
GUACYC: Guanylate cyclase | GTP -> 3',5'-Cyclic GMP + Diphosphate | cytosol | 4.6.1.2, 4.6.1.1 | - | -
PDE4: 3',5'-cyclic-nucleotide phosphodiesterase | 3',5'-Cyclic GMP + H2O -> GMP + H+ | cytosol | 3.1.4.35, 3.1.4.17 | ECSF_1398 | -
NDPK1: Nucleoside-diphosphate kinase (ATP:GDP) | ATP + GDP <-> ADP + GTP | cytosol | 2.7.4.6 | ECSF_0434 or ECSF_2362 | -
NDPK2: Nucleoside-diphosphate kinase (ATP:UDP) | ATP + UDP <-> ADP + UTP | cytosol | 2.7.4.6 | ECSF_0434 or ECSF_2362 | -
NTPP8: Nucleoside triphosphate pyrophosphorylase (utp) | H2O + UTP -> H+ + Diphosphate + UMP | cytosol | 3.6.1.8, 3.6.1.9 | ECSF_2574 | -
RNTR4c2: Ribonucleoside-triphosphate reductase (UTP) (flavodoxin) | 2 Flavodoxin reduced + 2 H+ + UTP -> DUTP + 2 Flavodoxin semi oxidized + H2O | cytosol | - | (ECSF_0622 and ECSF_3784 and ECSF_4127 and ECSF_4126) or (ECSF_2690 and ECSF_3784 and ECSF_4127 and ECSF_4126) or (ECSF_0622 and ECSF_4127) or (ECSF_2690 and ECSF_4127) | -
NTD10pp: 5'-nucleotidase (XMP) | H2O + Xanthosine 5'-phosphate -> Phosphate + Xanthosine | periplasm | 3.1.3.5 | ECSF_0440 or ECSF_3925 | -
NTD11pp: 5'-nucleotidase (IMP) | H2O + IMP -> Inosine + Phosphate | periplasm | 3.1.3.5, 3.1.3.99 | ECSF_0440 or ECSF_3925 | -
NTD12pp: 5'-nucleotidase (dIMP) (periplasm) | DIMP C10H12N4O7P + H2O -> Deoxyinosine + Phosphate | periplasm | - | ECSF_0440 or ECSF_3925 | -
NTD1pp: 5'-nucleotidase (dUMP) | DUMP + H2O -> Deoxyuridine + Phosphate | periplasm | 3.1.3.5, 3.1.3.89 | ECSF_0440 or ECSF_3925 | -
NTD2pp: 5'-nucleotidase (UMP) | H2O + UMP -> Phosphate + Uridine | periplasm | 3.1.3.5 | ECSF_0440 or ECSF_3925 | -
NTD3pp: 5'-nucleotidase (dCMP) | DCMP + H2O -> Deoxycytidine + Phosphate | periplasm | 3.1.3.5, 3.1.3.89 | ECSF_0440 or ECSF_3925 | -
NTD4: 5'-nucleotidase (CMP) | CMP + H2O -> Cytidine + Phosphate | cytosol | 3.1.3.5, 3.1.3.91 | ECSF_2540 | -
CYTD: Cytidine deaminase | Cytidine + H2O + H+ -> Ammonium + Uridine | cytosol | 3.5.4.5 | ECSF_2025 | -
CYTDK2: Cytidine kinase (GTP) | Cytidine + GTP -> CMP + GDP + H+ | cytosol | 2.7.1.48, 2.7.1.213 | ECSF_1955 | -
NTD4pp: 5'-nucleotidase (CMP) | CMP + H2O -> Cytidine + Phosphate | periplasm | 3.1.3.5, 3.1.3.91 | ECSF_0440 or ECSF_3925 | -
NTD5pp: 5'-nucleotidase (dTMP) | DTMP + H2O -> Phosphate + Thymidine | periplasm | 3.1.3.35, 3.1.3.89, 3.1.3.5 | ECSF_0440 or ECSF_3925 | -
NTD6pp: 5'-nucleotidase (dAMP) | DAMP + H2O -> Deoxyadenosine + Phosphate | periplasm | 3.1.3.5, 3.1.3.89 | ECSF_0440 or ECSF_3925 | -
NTD7: 5'-nucleotidase (AMP) | AMP + H2O -> Adenosine + Phosphate | cytosol | 3.1.3.5 | ECSF_2540 | -
ADA: Adenosine deaminase | Adenosine + H2O + H+ -> Inosine + Ammonium | cytosol | 3.5.4.4 | ECSF_1484 | -
ADNK1: Adenosine kinase | Adenosine + ATP -> ADP + AMP + H+ | cytosol | 2.7.1.74, 2.7.1.20 | ECSF_0434 | -
NNATr: Nicotinate-nucleotide adenylyltransferase | ATP + H+ + Nicotinate D-ribonucleotide <-> Deamino-NAD+ + Diphosphate | cytosol | 2.7.7.18, 2.7.7.1 | ECSF_0579 | -
NTD7pp: 5'-nucleotidase (AMP) | AMP + H2O -> Adenosine + Phosphate | periplasm | 3.1.3.5 | ECSF_0440 or ECSF_3925 | -
NTD8pp: 5'-nucleotidase (dGMP) | DGMP + H2O -> Deoxyguanosine + Phosphate | periplasm | 3.1.3.5, 3.1.3.89 | ECSF_0440 or ECSF_3925 | -
NTD9pp: 5'-nucleotidase (GMP) | GMP + H2O -> Guanosine + Phosphate | periplasm | 3.1.3.5 | ECSF_0440 or ECSF_3925 | -
NTP3: Nucleoside-triphosphatase (GTP) | GTP + H2O -> GDP + H+ + Phosphate | cytosol | 3.6.1.5, 3.6.5.5, 3.6.1.15, 3.6.5.3, 3.6.5.1, 3.6.5.2, 3.6.5.6, 3.6.5.4 | ECSF_4050 | -
NTP3pp: Nucleoside-triphosphatase (GTP) (periplasm) | GTP + H2O -> GDP + H+ + Phosphate | periplasm | 3.6.1.5, 3.6.5.5, 3.6.1.15, 3.6.5.3, 3.6.5.1, 3.6.5.2, 3.6.5.6, 3.6.5.4 | ECSF_0894 | -
NTPP2: Nucleoside triphosphate pyrophosphorylase (gtp) | GTP + H2O -> GMP + H+ + Diphosphate | cytosol | 3.6.1.8, 3.6.1.-, 3.6.1.9 | ECSF_0109 or ECSF_2574 | -
NTPP6: Nucleoside triphosphate pyrophosphorylase (atp) | ATP + H2O -> AMP + H+ + Diphosphate | cytosol | 3.6.1.8, 3.6.1.9 | ECSF_2574 | -
NTPTP2: Nucleoside triphosphate tripolyhydrolase | GTP + H2O -> Guanosine + Inorganic triphosphate | cytosol | - | ECSF_0177 | -
RNDR1: Ribonucleoside-diphosphate reductase (ADP) | ADP + Reduced thioredoxin -> DADP + H2O + Oxidized thioredoxin | cytosol | 1.17.4.1 | ((ECSF_2115 and ECSF_2116) and ECSF_2421) or ((ECSF_2115 and ECSF_2116) and ECSF_3620) | -
DADK_copy1: Deoxyadenylate kinase | ATP + DAMP <-> ADP + DADP | cytosol | 2.7.4.11, 2.7.4.13, 2.7.4.3 | ECSF_0434 | -
NDPK8: Nucleoside-diphosphate kinase (ATP:dADP) | ATP + DADP <-> ADP + DATP | cytosol | 2.7.4.6 | ECSF_0434 or ECSF_2362 | -
DATPHs: DATP amine hydrolysis (spontaneous) | DATP + H2O + H+ -> DITP(4-) + Ammonium | cytosol | - | none (spontaneous) | -
NTP11: Nucleoside-triphosphatase (dITP) | DITP(4-) + H2O -> DIDP; 2'-deoxyinosine-5'-diphosphate(3-) + H+ + Phosphate | cytosol | - | ECSF_4329 | -
NTPP10: Nucleoside triphosphate pyrophosphorylase (ditp) | DITP(4-) + H2O -> DIMP C10H12N4O7P + H+ + Diphosphate | cytosol | 3.6.1.66, 3.6.1.- | ECSF_2753 | -
NTD12: 5'-nucleotidase (dIMP) | DIMP C10H12N4O7P + H2O -> Deoxyinosine + Phosphate | cytosol | - | ECSF_2168 or ECSF_2540 | -
NTPP5: Nucleoside triphosphate pyrophosphorylase (datp) | DATP + H2O -> DAMP + H+ + Diphosphate | cytosol | 3.6.1.19, 3.6.1.9 | ECSF_2574 or ECSF_1725 | -
NTD6: 5'-nucleotidase (dAMP) | DAMP + H2O -> Deoxyadenosine + Phosphate | cytosol | 3.1.3.5, 3.1.3.89 | ECSF_2168 or ECSF_2540 | -
DADA: Deoxyadenosine deaminase | Deoxyadenosine + H2O + H+ -> Deoxyinosine + Ammonium | cytosol | 3.5.4.4 | ECSF_1484 | -
RNDR1b: Ribonucleoside-diphosphate reductase (ADP) (glutaredoxin) | ADP + Glutaredoxin (reduced) -> DADP + Glutaredoxin (oxidized) + H2O | cytosol | - | (ECSF_0963 and (ECSF_2472 and ECSF_2473)) or (ECSF_3446 and (ECSF_2472 and ECSF_2473)) or (ECSF_1516 and (ECSF_2472 and ECSF_2473)) or (ECSF_0774 and (ECSF_2472 and ECSF_2473)) | -
RNDR2: Ribonucleoside-diphosphate reductase (GDP) | GDP + Reduced thioredoxin -> DGDP + H2O + Oxidized thioredoxin | cytosol | 1.17.4.1 | ((ECSF_2115 and ECSF_2116) and ECSF_3620) or ((ECSF_2115 and ECSF_2116) and ECSF_2421) | -
DGK1: Deoxyguanylate kinase (dGMP:ATP) | ATP + DGMP <-> ADP + DGDP | cytosol | 2.7.4.13, 2.7.4.12, 2.7.4.8 | ECSF_3484 | -
NDPK5: Nucleoside-diphosphate kinase (ATP:dGDP) | ATP + DGDP <-> ADP + DGTP | cytosol | 2.7.4.6 | ECSF_0434 or ECSF_2362 | -
NTPP1: Nucleoside triphosphate pyrophosphorylase (dgtp) | DGTP + H2O -> DGMP + H+ + Diphosphate | cytosol | 3.6.1.-, 3.6.1.19, 3.6.1.9 | ECSF_0109 or ECSF_2574 | -
NTD8: 5'-nucleotidase (dGMP) | DGMP + H2O -> Deoxyguanosine + Phosphate | cytosol | 3.1.3.5, 3.1.3.89 | ECSF_2168 or ECSF_2540 | -
NTPTP1: Nucleoside triphosphate tripolyhydrolase | DGTP + H2O -> Deoxyguanosine + Inorganic triphosphate | cytosol | 3.1.5.1 | ECSF_0177 | -
RNDR2b: Ribonucleoside-diphosphate reductase (GDP) (glutaredoxin) | GDP + Glutaredoxin (reduced) -> DGDP + Glutaredoxin (oxidized) + H2O | cytosol | - | (ECSF_0774 and (ECSF_2472 and ECSF_2473)) or (ECSF_3446 and (ECSF_2472 and ECSF_2473)) or (ECSF_0963 and (ECSF_2472 and ECSF_2473)) or (ECSF_1516 and (ECSF_2472 and ECSF_2473)) | -
RNDR4: Ribonucleoside-diphosphate reductase (UDP) | Reduced thioredoxin + UDP -> DUDP + H2O + Oxidized thioredoxin | cytosol | 1.17.4.1 | ((ECSF_2115 and ECSF_2116) and ECSF_3620) or ((ECSF_2115 and ECSF_2116) and ECSF_2421) | -
RNDR4b: Ribonucleoside-diphosphate reductase (UDP) (glutaredoxin) | Glutaredoxin (reduced) + UDP -> DUDP + Glutaredoxin (oxidized) + H2O | cytosol | - | (ECSF_0774 and (ECSF_2472 and ECSF_2473)) or (ECSF_0963 and (ECSF_2472 and ECSF_2473)) or (ECSF_3446 and (ECSF_2472 and ECSF_2473)) or (ECSF_1516 and (ECSF_2472 and ECSF_2473)) | -
RNTR1c2: Ribonucleoside-triphosphate reductase (ATP) (flavodoxin) | ATP + 2 Flavodoxin reduced + 2 H+ -> DATP + 2 Flavodoxin semi oxidized + H2O | cytosol | - | (ECSF_0622 and ECSF_3784 and ECSF_4127 and ECSF_4126) or (ECSF_2690 and ECSF_3784 and ECSF_4127 and ECSF_4126) or (ECSF_0622 and ECSF_4127) or (ECSF_2690 and ECSF_4127) | -
RNTR2c2: Ribonucleoside-triphosphate reductase (GTP) (flavodoxin) | 2 Flavodoxin reduced + GTP + 2 H+ -> DGTP + 2 Flavodoxin semi oxidized + H2O | cytosol | - | (ECSF_0622 and ECSF_3784 and ECSF_4127 and ECSF_4126) or (ECSF_2690 and ECSF_3784 and ECSF_4127 and ECSF_4126) or (ECSF_0622 and ECSF_4127) or (ECSF_2690 and ECSF_4127) | -